A KEGG ortholog group

[Functional classification]
KEGG Orthology (KO) > Not Included in Pathway or Brite > Unclassified: metabolism > Enzymes with EC numbers
Enzymes > 1. Oxidoreductases > 1.8  Acting on a sulfur group of donors > 1.8.4  With a disulfide as acceptor > 1.8.4.17  sulfur-oxidizing heterodisulfide reductase-like enzyme system (type I)

Name of this ortholog: sulfur-oxidizing heterodisulfide reductase-like enzyme system (type I) subunit B
KEGG ortholog K28386
Symbol: hdrB
EC: 1.8.4.17

[Cross-references]
COG: COG2048

[References]
Boughanemi S et al. Microbial oxidative sulfur metabolism: biochemical evidence of the membrane-bound heterodisulfide reductase-like complex of the bacterium Aquifex aeolicus. FEMS Microbiol Lett 363:fnw156 (2016) doi:10.1093/femsle/fnw156
Koch T and Dahl C. A novel bacterial sulfur oxidation pathway provides a new link between the cycles of organic and inorganic sulfur compounds. ISME J 12:2479-2491 (2018) doi:10.1038/s41396-018-0209-7
